Reaction: O-phospho-L-serine phosphohydrolase
KEGG reaction R00582

## Equation
O-Phospho-L-serine + H2O <=> L-Serine + Orthophosphate

## Compounds
  H2O (C00001, H2O)
  Orthophosphate (C00009, H3PO4)
  L-Serine (C00065, C3H7NO3)
  O-Phospho-L-serine (C01005, C3H8NO6P)

## Substrate-product pairs
  L-Serine / O-Phospho-L-serine (RC00017)

## Pathways
  Glycine, serine and threonine metabolism (map00260)
  Methane metabolism (map00680)
  Metabolic pathways (map01100)
  Biosynthesis of secondary metabolites (map01110)
  Microbial metabolism in diverse environments (map01120)
  Carbon metabolism (map01200)
  Biosynthesis of amino acids (map01230)

## Modules
  Serine biosynthesis, glycerate-3P => serine (M00020)

## Enzymes
  phosphoserine phosphatase (EC 3.1.3.3)

## Orthologs
  phosphoserine phosphatase (serB, PSPH, K01079): human PSPH; budding yeast SER2; Arabidopsis PSP; E. coli serB
  phosphoserine / homoserine phosphotransferase (thrH, K02203)
  phosphoserine phosphatase (psp, K22305)
  phosphoserine phosphatase (ysaA, K25528)

## Comment
  see R02853 (D-form)

## Cross-references
  RHEA: 21211
